Compound: Vernolepin
KEGG compound C09582

Properties
- Formula: C15H16O5
- Exact mass: 276.0998
- Mol weight: 276.28

Classification
- Phytochemical compounds > Terpenoids > Sesquiterpenoids (C15) > Others

Cross-references
- CAS: 18542-37-5
- PubChem: 11773
- ChEBI: 9963
- KNApSAcK: C00000310
- NIKKAJI: J15.497K
